Intracellular signalling pathways mediated by HLA class I or II antibody binding to endothelial cells
Transplant Glomerulopathy: The Interaction of HLA Antibodies and Endothelium. William Hanf, et al. J Immunol Res. 2014;2014:549315. PMC3987972, F3

Intracellular signalling pathways mediated by HLA class I or II antibody binding to endothelial cells. The observation that the main HLA class I antibody binding stimulates intracellular EC pathways via the integrin β4 subunit is summarized in this figure. After stimulation cytoskeleton remodelling and stress fiber formation via ERK pathway occur with calcium dependent and independent signalling leading to possible TG development and inflammatory cell recruitment.

Candidate Homo sapiens genes, from OCR of the figure and alias matching: RHO, DDX3X, NUP153, EIF4A1, IFNE, TG
